CTP biosynthesis via de novo pathway in Buchnera aphidicola subsp. Acyrthosiphon pisum (strain Tuc7)

Class: Pyrimidine metabolism

Sub-pathway: CTP from UDP
Step 2 of 2: CTP synthase, gene pyrG (BUAPTUC7_410), UniProt B8D7U6, EC 6.3.4.2
  UTP + L-glutamine + ATP + H2O = CTP + L-glutamate + ADP + phosphate + 2 H(+) [RHEA:26426]
  L-glutamine + H2O = L-glutamate + NH4(+) [RHEA:15889]
  UTP + NH4(+) + ATP = CTP + ADP + phosphate + 2 H(+) [RHEA:16597]
  Regulation: Allosterically activated by GTP, when glutamine is the substrate; GTP has no effect on the reaction when ammonia is the substrate. The allosteric effector GTP functions by stabilizing the protein conformation that binds the tetrahedral intermediate(s) formed during glutamine hydrolysis. Inhibited by the product CTP, via allosteric rather than competitive inhibition.
  Function: Catalyzes the ATP-dependent amination of UTP to CTP with either L-glutamine or ammonia as the source of nitrogen. Regulates intracellular CTP levels through interactions with the four ribonucleotide triphosphates.
  Evidence for the pathway: by sequence model
